Reaction: 2 S-Adenosyl-L-methionine + Dethiobiotin + Sulfur-(sulfur carrier) + 2 reduced [2Fe-2S] Ferredoxin <-> 2 L-Methionine + Biotin + 2 5'-Deoxyadenosine + 2 oxidized [2Fe-2S] Ferredoxin + (Sulfur carrier) (SABIO-RK)

Escherichia coli: biotin synthase (EC 2.8.1.6).
  Sulfur-(sulfur carrier) + S-Adenosyl-L-methionine + Dethiobiotin + reduced [2Fe-2S] Ferredoxin => (Sulfur carrier) + 5'-Deoxyadenosine + oxidized [2Fe-2S] Ferredoxin + Biotin + L-Methionine; recombinant; pH 7.5; concentration(Dethiobiotin) 5e-05 M, concentration(NADPH) 0.001 M, concentration(S-Adenosyl-L-methionine) 0.0001 M, kcat 0.0002778 s^-1, concentration(unknown compound) 1.5e-07 M
  Dethiobiotin + Sulfur-(sulfur carrier) + reduced [2Fe-2S] Ferredoxin + S-Adenosyl-L-methionine => (Sulfur carrier) + L-Methionine + Biotin + oxidized [2Fe-2S] Ferredoxin + 5'-Deoxyadenosine; recombinant; pH 7.5; concentration(NADPH) 0.001 M, kcat 1.667e-05 s^-1, concentration(S-Adenosyl-L-methionine) 0.0001 M, concentration(unknown compound) 1.5e-05 M, concentration(Dethiobiotin) 5e-05 M
Escherichia coli: biotin synthase (EC 2.8.1.6), bioB (P12996). Source: Biotin synthase: purification, characterization as a [2Fe-2S]cluster protein, and in vitro activity of the Escherichia coli bioB gene product (PMID 8142361).
  Sulfur-(sulfur carrier) + S-Adenosyl-L-methionine + Dethiobiotin + reduced [2Fe-2S] Ferredoxin => Biotin + oxidized [2Fe-2S] Ferredoxin + L-Methionine + 5'-Deoxyadenosine + (Sulfur carrier); activated by NADPH; recombinant; pH 7.5; concentration(NADPH) 0.001 M, Km(Dethiobiotin) 2e-06 M, concentration(Dethiobiotin) 5e-05 M, concentration(S-Adenosyl-L-methionine) 0.0001 M, kcat/Km(Dethiobiotin) 130 M^-1 s^-1
  Dethiobiotin + Sulfur-(sulfur carrier) + reduced [2Fe-2S] Ferredoxin + S-Adenosyl-L-methionine => 5'-Deoxyadenosine + (Sulfur carrier) + Biotin + L-Methionine + oxidized [2Fe-2S] Ferredoxin; activated by NADPH; recombinant; pH 7.5; concentration(Dethiobiotin) 5e-05 M, concentration(unknown compound) 1.5e-06 M, concentration(S-Adenosyl-L-methionine) 0.0001 M, concentration(NADPH) 0.001 M, kcat 8.333e-05 s^-1